EC 2.7.1.127: inositol-trisphosphate 3-kinase

Other names: 1D-myo-inositol-trisphosphate 3-kinase; Inositol 1,4,5-trisphosphate 3-kinase; Ins(1,4,5)P3 3-kinase; IP3 3-kinase; IP3K
Class: Transferases (EC 2.-.-.-) > Transferring phosphorus-containing groups (EC 2.7.-.-) > Phosphotransferases with an alcohol group as acceptor (EC 2.7.1.-)
Reaction catalysed:
- 1D-myo-inositol 1,4,5-trisphosphate + ATP = 1D-myo-inositol 1,3,4,5-tetrakisphosphate + ADP + H(+)
Rhea reactions: 1D-myo-inositol 1,4,5-trisphosphate + ATP = 1D-myo-inositol 1,3,4,5-tetrakisphosphate + ADP + H(+) (RHEA:11020)
Cofactors recorded on its proteins: Ca(2+) (1)

Swiss-Prot proteins (11 in 6 organisms):
- Caenorhabditis elegans: lfe-2 (Q95Q62)
- Homo sapiens (Human): ITPKA (P23677), ITPKB (P27987), ITPKC (Q96DU7)
- Mus musculus (Mouse): Itpka (Q8R071), Itpkc (Q7TS72)
- Rattus norvegicus (Rat): Itpka (P17105), Itpkb (P42335), Itpkc (Q80ZG2)
- Saccharomyces cerevisiae (strain ATCC 204508 / S288c) (Baker's yeast): ARG82 (P07250)
- Schizosaccharomyces pombe (strain 972 / ATCC 24843) (Fission yeast): arg82 (Q9US14)
